# Heterotrimeric G protein complex (GNAI1, GNB1, GNG2)

Organism: Homo sapiens
Source: CORUM
Cell line: Sf9 cells
Purification: coimmunoprecipitation
Reference: PMID 25733868

Subunits (3):
- GNB1 (G protein subunit beta 1): Guanine nucleotide-binding protein G(I)/G(S)/G(T) subunit beta-1
- GNG2 (G protein subunit gamma 2): Guanine nucleotide-binding protein G(I)/G(S)/G(O) subunit gamma-2
- GNAI1 (G protein subunit alpha i1): Guanine nucleotide-binding protein G(i) subunit alpha-1

Synonyms: GNAI1-GNB1-GNG2 complex; G protein alpha-beta-gamma trimer; G-protein alphai1-beta1-gamma2 complex
Functions: heterotrimeric G-protein complex; signal transduction; regulation of G protein-coupled receptor signaling pathway
